Relations of Homo sapiens USP3-AS1 in Comparative Toxicogenomics Database, through Pathway Commons

USP3-AS1 is affected by BKM120 [PMID 36139627]; cisplatin [PMID 27392435]; lead diacetate [PMID 22839698]; propofol [PMID 35238236]; sotorasib [PMID 36139627]; trametinib [PMID 36139627]; zinc protoporphyrin [PMID 22839698].